Post-translation processing of Klotho protein
Klotho: a humeral mediator in CSF and plasma that influences longevity and susceptibility to multiple complex disorders, including depression. M G Pavlatou, et al. Transl Psychiatry. 2016 Aug;6(8):e876. PMC5022081, F1

(a) Post-translation processing of Klotho protein. The transmembrane form of Klotho protein is thought to be processed by the α-secretases ADAM10 and 17, as well as by the β-secretase by BACE1 (β-APP cleaving enzyme-1). The remaining membrane-bound fragment is a substrate for regulated intramembrane proteolysis by γ-secretase. The cleaved ectodomain is released into the circulation from where it is thought to exert its potential humoral effects. (b) Klotho-dependent recruitment of the Na+, K+-ATPase to the cell surface in response to hypocalcemic stimuli. In alpha-Klotho (a-Klotho) expressing cells, hypocalcemia elicits a rapid response to securely restore normal calcium levels. This is achieved by massive Na+, K+-ATPase recruitment to the cell surface through a combination of the ‘conventional pathway' and the ‘a-Klotho-dependent pathway'. Alpha-Klotho is required for the rapid recruitment of Na+, K+-ATPase to the cell surface in response to low calcium levels which occurs in conjunction with the a-Klotho cleavage and release. CSF, cerebrospinal fluid.

Text mining of the figure suggests these Homo sapiens genes: CS, ADAM10, ADAM17
